Reaction: L-alanine (MNXM1105732) + 3-methyl-2-oxobutanoate (MNXM732866) = L-valine (MNXM199) + pyruvate (MNXM23)
Mass and charge balanced.
Compounds:
- L-alanine (MNXM1105732; chebi:57972), C3H7NO2, charge 0, SMILES C[C@H]([NH3+])C(=O)[O-]
- 3-methyl-2-oxobutanoate (MNXM732866; chebi:11851), C5H7O3, charge -1, SMILES CC(C)C(=O)C(=O)[O-]
- L-valine (MNXM199; chebi:57762), C5H11NO2, charge 0, SMILES CC(C)[C@H]([NH3+])C(=O)[O-]
- pyruvate (MNXM23; chebi:15361), C3H3O3, charge -1, SMILES CC(=O)C(=O)[O-]

The same reaction in each source database:
- BiGG: Pyruvate + L-Valine = 3-Methyl-2-oxobutanoate + L-Alanine
- KEGG: L-Valine + Pyruvate <=> 3-Methyl-2-oxobutanoic acid + L-Alanine
- MetaCyc: pyruvate + L-valine <=> L-alanine + 3-methyl-2-oxobutanoate
- Rhea: L-valine + pyruvate = 3-methyl-2-oxobutanoate + L-alanine
- ModelSEED: Pyruvate + L-Valine = L-Alanine + 3-Methyl-2-oxobutanoate
- VMH: Pyruvate + L-valine => L-alanine + 3-methyl-2-oxobutanoate

Names: Valine-pyruvate aminotransferase; L-valine:pyruvate aminotransferase; L-Valine:pyruvate aminotransferase; Alanine--valine transaminase; R01215; Transaminase C; Valine--pyruvate aminotransferase; alanine-oxoisovalerate aminotransferase; transaminase C; valine-pyruvate aminotransferase; valine-pyruvate transaminase; VALINE-PYRUVATE-AMINOTRANSFER-RXN.d; valine--pyruvate transaminase
EC numbers: 2.6.1.66 (valine--pyruvate transaminase)
Source identifiers: BiGG VPAMTr, KEGG R01215, MetaCyc VALINE-PYRUVATE-AMINOTRANSFER-RXN, Rhea 22912, ModelSEED rxn00904, ModelSEED rxn29946, VMH VPAMTr
MetaNetX MNXR105217
